Text mining of the figure suggests these Homo sapiens genes: CYP27A1, HSD3B7, CYP7B1, CYP8B1

Caption: Cholesterol is the common precursor for bile acid synthesis via two major bile acid biosynthetic pathways. In the classic pathway, the rate-limiting enzyme cholesterol 7α-hydroxylase (CYP7A1) in the endoplasmic reticulum converts cholesterol into 7α-hydroxycholesterol. The 3β-hydroxysteroid dehydrogenase (3βHSD, HSD3B7) converts 7α-hydroxycholesterol to 7α-hydroxy-4 cholesten-3-one (C4). C4 can be converted to cholic acid (CA) which requires the sterol 12α-hydroxylase (CYP8B1). Without 12α-hydroxylation by CYP8B1, C4 is eventually converted to chenodeoxycholic acid (CDCA). In the classic pathway, the mitochondrial sterol 27-hydroxylase (CYP27A1) catalyzes the steroid side-chain oxidation in both CA and CDCA synthesis. In the alternative pathway, CYP27A1 catalyzes the first step to convert cholesterol to 27-hydroxycholesterol. Oxysterol 7α-hydroxylase (CYP7B1) catalyzes hydroxylation of 27-hydroxycholesterol to 3β, 7α-dihydroxy-5-cholestenoic acid, which eventually is converted to CDCA. In the large intestine, bacterial 7α-dehydroxylase removes a hydroxyl group from C-7 and converts CA to deoxycholic acid (DCA) and CDCA to lithocholic acid (LCA). In mouse liver, most of CDCA is converted to α- and β-muricholic acid (MCA).
Paper: Bile acid metabolism and signaling in cholestasis, inflammation and cancer. Tiangang Li, et al. Adv Pharmacol. ;74:263-302. PMC4615692, F1
Pathway figure: Bile acid metabolism and signaling in cholestasis, inflammation and cancer
